MNXR104390: Beta-galactoside alpha-2,3-sialyltransferase, Golgi apparatus

Reaction: CMP (MNXM1103302) + Sialyl galactosylgloboside (MNXM163580) = CMP-N-acetyl-beta-neuraminate (MNXM1103953) + Galactosylgloboside (MNXM736131)
Not balanced or not checked.
Compounds:
- CMP (MNXM1103302; chebi:60377), C9H12N3O8P, charge -2, SMILES NC1=NC(=O)N([C@@H]2O[C@H](COP(=O)([O-])[O-])[C@@H](O)[C@H]2O)C=C1
- Sialyl galactosylgloboside (MNXM163580; biggM:acngalgbside_cho)
- CMP-N-acetyl-beta-neuraminate (MNXM1103953; chebi:57812), C20H29N4O16P, charge -2, SMILES CC(=O)N[C@H]1[C@H]([C@H](O)[C@H](O)CO)O[C@](OP(=O)([O-])OC[C@H]2O[C@@H](N3C=CC(N)=NC3=O)[C@H](O)[C@@H]2O)(C(=O)[O-])C[C@@H]1O
- Galactosylgloboside (MNXM736131; biggM:galgbside_cho)

The same reaction in each source database:
- BiGG SIAT4Bg_cho (Beta-galactoside alpha-2,3-sialyltransferase, Golgi apparatus): H+ + CMP C9H12N3O8P + Sialyl galactosylgloboside = CMP-N-acetylneuraminate + Galactosylgloboside
